Level of organisation: Molecular
Component: process protein modification process (GO:0036211), action increased
Upstream events: Deposition of Energy; Increase, Oxidative Stress
Downstream events: Occurrence of Cataracts
Taxa (evidence): human (moderate), mouse (low), rat (moderate), bovine (moderate)
Life stages: Juvenile (moderate), Adult (moderate)
Sex: Male (moderate), Female (low), Unspecific (high)

Name: Increased Modified Proteins
Key event 2081, AOP-Wiki

Part of:
- Deposition of energy leading to occurrence of cataracts (AOP 478, as key event)

How it works:
Proteins are considered to be modified following any change in structural components, as well as protein levels. Modifications to proteins can occur at any one of the structural levels of proteins, primary structure (amino acid or polypeptide sequence), the secondary structure (alpha helix or beta sheet structures), or the tertiary structure (globular protein forms) (Alberts et al., 2002). Protein modifications can include post-translational modifications such as deamidation, oxidation, phosphorylation and carbonylation. Protein structure specificity can be crucial to their ability to execute their functional duties within a cell. Protein modifications can in turn affect protein-protein interactions, potentially hindering the ability to perform those functions (Dalle-Donne et al., 2006; Krisko & Radman, 2019). These affected protein interactions can result in unfolding, aggregation, insolubility, and increased molecular weight (Toyoma et al., 2013; Young, 1994). This can lead to the development of various age-related diseases, such as cataracts. As an example, modification of the tertiary structure of lens crystallin proteins can cause protein aggregation, increased lens opacity, and eventually cataracts (Moreau & King, 2012).
Modified proteins also refers to changes in protein levels which can result from changes in how proteins are synthesized (through transcription and translation), modified, and regulated in cells (Krisko & Radman, 2019). These processes are governed spatially and temporally by transcriptional and translational regulators as well as other signaling moieties and are tightly linked to the functional needs of cells, which can change depending on the presence of stressors or other external signaling factors (Reisz et al., 2014. Misregulation of protein expression can trigger a cascade of changes in downstream intracellular activities, which can then cause abnormal cellular dynamics. This misregulation can include abnormally high or low levels of particular proteins or even abnormalities in their breakdown (Hamada et al., 2014.

How it is measured or detected:
Listed below are common methods for detecting the KE, however there may be other comparable methods that are not listed.
Method of Measurement | References | Description | OECD-Approved Assay
Mass Spectrometry | (Noble & Bailey, 2009) | Technique involves measuring the mass-to-charge ratio of ions to identify and quantify molecules and architectural changes such as the post-translational modifications of proteins | No
Proximity Ligation Assay | (Noble & Bailey, 2009) | An immunohistochemical tool that can help perform in situ detection of endogenous proteins, protein modifications, and protein interactions with high specificity and sensitivity | No
Western Blot | (Noble & Bailey, 2009) | Immunoblotting technique using antibody to detect its antigen and can be used for measuring protein levels. | No
Bicinchoninic Acid Assay (BCA) | (Noble & Bailey, 2009) | Can assist in quantification of total protein in a sample with colorimetric changes propagated through proteins mediated reduction of Cu+2 to Cu+1. | No
A280(Spectroscopy) | (Noble & Bailey, 2009) | Direct assay method for protein concentration determination in solution through measuring absorbance at 280 nm. | No
Lowry Assay | (Noble & Bailey, 2009) | Binding of administered agents to proteins causes measurable spectral shift to the blue form of the dye which can be used to quantify protein-levels. | No
Protein Mass Spectrometry | (Noble & Bailey, 2009) | Proteins initially digested various recombinant proteases, most often trypsin and are then subsequently observed at the tandem mass spectrometer (MS1) as a series of peaks, each with a different mass-to-charge ratio. | No
ELISA | (Alomari et al. 2018) | Carbonyl content on proteins detected using a plate reader following chromogenic reaction | No

Taxonomic applicability:
Taxonomic applicability: Modified proteins are applicable to all animals as proteins exist in some form in the cells of all animals (Cray, 2012).
Life stage applicability: This key event is not life stage specific as individuals in all life stages have proteins that can be modified (Dalle-Donne et al., 2006; Krisko & Radman, 2019). However, older individuals have naturally higher baseline levels of modified proteins, and those levels can even be used to determine an individual’s age (Krisko & Radman, 2019).
Sex applicability: This key event is not sex specific as both sexes have proteins that can be modified. Evidence shows that males have a slightly higher level of protein carbonylation than their age-matched female counterparts (Barreiro et al., 2006).
Evidence for perturbation by a stressor: There is evidence to demonstrate that protein modification can occur as a result of multiple stressor types including oxidizing agents and ionizing & non-ionizing radiation (Hightower, 1995, Hamada et al., 2014; Lipman et al., 1988; Reisz et al., 2014).

References:
Alberts B. et al. (2002), “The Shape and Structure of Proteins”, Molecular Biology of the Cell, 4, New York: Garland Science.
Alomari, E. et al. (2018), “Protein carbonylation detection methods: A comparison”, Data in Brief, Vol.19, Elsevier, Amsterdam, https://doi.org/10.1016/j.dib.2018.06.088.
Barreiro, E. et al. (2006), “Aging, sex differences, and oxidative stress in human respiratory and limb muscles”, Free Radical Biology & Medicine, Vol.41/5, Elsevier, Amsterdam, https://doi.org/10.1016/j.freeradbiomed.2006.05.027.
Cray, C. (2012), “Chapter 5 - Acute Phase Proteins in Animals”, Progress in Molecular Biology and Translational Science, Vol.105, Elsevier, Amsterdam, https://doi.org/10.1016/B978-0-12-394596-9.00005-6.
Dalle-Donne, I. et al. (2006), “Protein carbonylation, cellular dysfunction, and disease progression”, Journal of Cellular and Molecular Medicine, Vol.10/2, Wiley-Blackwell, Hoboken, https://doi.org/10.1111/j.1582-4934.2006.tb00407.x.
Hamada, N. et al. (2014), “Emerging issues in radiogenic cataracts and cardiovascular disease”, Journal of Radiation Research, Vol.55/5, Oxford University Press, Oxford, https://doi.org/10.1093/jrr/rru036. 
Hightower, K. (1995), “The role of the Lens epithelium in development of UV cataract”, Current Eye Research, Vol.14/1, Taylor & Francis, Oxfordshire, https://doi.org/10.3109/02713689508999916.
Krisko, A. and M. Radman. (2019), “Protein damage, ageing and age-related diseases”, Open Biology, 9/3, The Royal Society, London, https://doi.org/10.1098/rsob.180249.
Lipman, R., B. Tripathi and R. Tripathi. (1988), “Cataracts induced by microwave and ionizing radiation”, Survey of Ophthalmology, Vol.33/3, Elsevier, Amsterdam, https://doi.org/10.1016/0039-6257(88)90088-4.
Moreau, K. L. and J. A. King (2012), “Protein misfolding and aggregation in cataract disease and prospects for prevention”, Trends in Molecular Medicine, Vol. 18/5, Elsevier Ltd, England, https://doi.org/10.1016/j.molmed.2012.03.005
Reisz, J. et al. (2014), “Effects of ionizing radiation on biological molecules - mechanisms of damage and emerging methods of detection”, Antioxidants and Redox Signaling, Vol.21(2), Mary Ann Liebert Inc, Larchmont, https://doi.org/10.1089/ars.2013.5489.
Noble, J. E., & Bailey, M. J. A. (2009). Chapter 8 Quantitation of Protein. In Methods in Enzymology (Vol. 463, Issue C, pp. 73–95). Academic Press Inc.
Toyama, B., & Hetzer, M. (2013). Protein homeostasis: Live long, won't prosper. Nature Reviews Molecular Cell Biology, 14(1), pp.55-61.
Young, R. (1994). The family of sunlight-related eye diseases. Optometry and Vision Science, 71(2), pp.125-144.